A biochemical reaction

Equation:
trans-2-Methyl-5-isopropylhexa-2,5-dienoic acid + ATP + CoA <=> trans-2-Methyl-5-isopropylhexa-2,5-dienoyl-CoA + AMP + Diphosphate

Compounds:
- ATP (C00002, C10H16N5O13P3)
- CoA (C00010, C21H36N7O16P3S)
- Diphosphate (C00013, H4P2O7)
- AMP (C00020, C10H14N5O7P)
- trans-2-Methyl-5-isopropylhexa-2,5-dienoic acid (C11943, C10H16O2)
- trans-2-Methyl-5-isopropylhexa-2,5-dienoyl-CoA (C11945, C31H50N7O17P3S)

Substrate-product pairs:
- CoA / trans-2-Methyl-5-isopropylhexa-2,5-dienoyl-CoA (RC00004)
- trans-2-Methyl-5-isopropylhexa-2,5-dienoic acid / trans-2-Methyl-5-isopropylhexa-2,5-dienoyl-CoA (RC00978)

Pathways:
- Pinene, camphor and geraniol degradation (map00907)

Name of this reaction: trans-2-methyl-5-isopropylhexa-2,5-dienoate-CoA ligase
KEGG reaction R06410

Enzymes:
- (EC 6.2.1.-)
